Enzyme: hesperidin 6-O-alpha-L-rhamnosyl-beta-D-glucosidase
EC 3.2.1.168
Class: Hydrolases > Glycosylases > Glycosidases, i.e. enzymes that hydrolyse O- and S-glycosyl compounds
Systematic name: hesperetin 7-(6-O-alpha-L-rhamnopyranosyl-beta-D-glucopyranoside) 6-O-alpha-rhamnopyranosyl-beta-glucohydrolase
Also called: AnRut; rutinosidase

## Reaction
- hesperidin + H2O = hesperetin + rutinose

## Reactions in KEGG
- Hesperidin + H2O <=> Hesperetin + Rutinose (R09534)

## Substrates
- hesperidin; H2O

## Products
- hesperetin; rutinose

## Comment
- The enzyme exhibits high specificity towards 7-O-linked flavonoid beta-rutinosides.

## History
- EC 3.2.1.168 created 2011

## References
- Mazzaferro L et al. Extracellular monoenzyme deglycosylation system of 7-O-linked flavonoid beta-rutinosides and its disaccharide transglycosylation activity from Stilbella  fimetaria. Arch Microbiol 192:383-93 (2010) PMID:20358178
- Mazzaferro L et al. Erratum to: Extracellular monoenzyme deglycosylation system of 7-O-linked flavonoid beta-rutinosides and its disaccharide transglycosylation activity from Stilbella fimetaria. Arch Microbiol 193:461 (2011)
